Deferoxamine
Oryctolagus cuniculus, Comparative Toxicogenomics Database, MeSH D003676

Interactions in context:
- Deferoxamine inhibits the reaction [tert-Butylhydroperoxide results in decreased activity of PNPLA8 protein] (PMID 15153555)
